One subsystem of iSBO_1134, a genome-scale metabolic model of Shigella boydii Sb227: 5 reactions and 9 genes.

reaction | equation | compartment | EC | gene rule | PMID
OPET decarboxylase | 5-Carboxy-2-oxohept-3-enedioate → 2-Hydroxyhepta-2-4-dienedioate + CO2 | cytosol | - | hpaG [SBO_4412] | -
4 hydroxy 3 nitrophenylacetate amidase | 4 Hydroxy 3 Nitro Phenylacetic acid + H2O → 4-Hydroxyphenylacetate + Ammonium | cytosol | - | SBO_4393 | -
HPA permease | 3 Hydroxyphenylacetic acid [periplasm] + H+ [periplasm] → 3 Hydroxyphenylacetic acid [cytosol] + H+ [cytosol] | several | - | hpaX [SBO_4406] | -
HPA monooxygenase | 3 Hydroxyphenylacetic acid + H+ + Nicotinamide adenine dinucleotide - reduced + O2 → 3-4-Dihydroxyphenylacetate + H2O + Nicotinamide adenine dinucleotide | cytosol | 1.14.14.9, 1.14.13.3 | hpaC [SBO_4403] and hpaB [SBO_4404] | -
Phenylacetic acid transport via outer membrane porin | Phenylacetic acid [extracellular space] ⇌ Phenylacetic acid [periplasm] | several | - | phoE [SBO_0247] or ompF [SBO_2220] or SBO_1689 or ompC [SBO_2092] | -

Genes: hpaG, SBO_4393, hpaX, phoE, ompF, SBO_1689, ompC, hpaC, hpaB

Subsystem: Aromatic Acid Breakdown